RHEA:11864: trimethylamine dehydrogenase

Enzyme classification: EC 1.5.8.2, trimethylamine dehydrogenase
Equation: trimethylamine + oxidized [electron-transfer flavoprotein] + H2O + H(+) = dimethylamine + reduced [electron-transfer flavoprotein] + formaldehyde
Left side:
- trimethylamine [trimethylammonium]: CHEBI:58389; formula C3H10N, charge 1; SMILES C[NH+](C)C
- oxidized [electron-transfer flavoprotein]: GENERIC:10685; reactive part FAD (CHEBI:57692)
- H2O [water]: CHEBI:15377; formula H2O, charge 0; SMILES O
- H(+) [hydron]: CHEBI:15378; formula H, charge 1; SMILES [H+]
Right side:
- dimethylamine [dimethylaminium]: CHEBI:58040; formula C2H8N, charge 1; SMILES C[NH2+]C
- reduced [electron-transfer flavoprotein]: GENERIC:10686; reactive part FADH2 (CHEBI:58307)
- formaldehyde: CHEBI:16842; formula CH2O, charge 0; SMILES C=O
Reaction SMILES (left to right): C[NH+](C)C.CC1=CC2=C(C=C1C)N(C[C@H](O)[C@H](O)[C@H](O)COP(=O)([O-])OP(=O)([O-])OC[C@H]1O[C@@H](N3C=NC4=C3N=CN=C4N)[C@H](O)[C@@H]1O)C1=NC(=O)[N-]C(=O)C1=N2.[H]O[H].[H+]>>C[NH2+]C.CC1=CC2=C(C=C1C)N(C[C@H](O)[C@H](O)[C@H](O)COP(=O)([O-])OP(=O)([O-])OC[C@H]1O[C@@H](N3C=NC4=C3N=CN=C4N)[C@H](O)[C@@H]1O)C1=C(N2)C(=O)NC(=O)N1.[H]C([H])=O
Status: approved, chemically balanced.
Gene Ontology function: GO:0050470 trimethylamine dehydrogenase activity
Cross-references: EcoCyc 1.5.8.2-RXN; MetaCyc 1.5.8.2-RXN; KEGG R02511

Enzymes curated in Swiss-Prot (1 proteins, 1 organisms):
- Methylophilus methylotrophus (Bacterium W3A1): tmd, Trimethylamine dehydrogenase (P16099; experimental; PMID:1551870)

Literature: PMID:5116569, PMID:7592591, PMID:204297, PMID:11756429
